# Elongation factor
Organism: Homo sapiens
Source: UniProt keyword, keyword

Members (17):
1. ABTB1, EEF1A1, EEF1A1P5, EEF1A2, EEF1B2, EEF1D, EEF1DP3, EEF1G, EEF2, EFL1, EIF5A, EIF5A2, EIF5AL1, GFM1, HBS1L, TSFM, TUFM